Valine, leucine and isoleucine biosynthesis

ModelSEED model template for mycobacteria. Each reaction is followed by the functional roles that bring it into a model.

NADH + CO2 + 2-Oxobutyrate <=> NAD + D-erythro-3-Methylmalate (rxn00735; conditional)
  requires: 3-isopropylmalate dehydrogenase (EC 1.1.1.85)
H2O + Citraconate <=> D-erythro-3-Methylmalate (rxn02751; conditional)
H2O + Acetyl-CoA + 3-Methyl-2-oxobutanoate => CoA + H+ + 2-Isopropylmalate (rxn00902; conditional)
  requires: 2-isopropylmalate synthase (EC 2.3.3.13)
H2O + Pyruvate + Acetyl-CoA <=> CoA + H+ + D-Citramalate (rxn05109; conditional)
D-Citramalate <=> H2O + Citraconate (rxn02749; conditional)
Pyruvate + L-Valine <=> L-Alanine + 3-Methyl-2-oxobutanoate (rxn00904; conditional)
  requires: Valine--pyruvate aminotransferase (EC 2.6.1.66)
H2O + NAD + L-Isoleucine <=> NADH + NH3 + H+ + 3MOP (rxn01573; conditional)
  requires: Leucine dehydrogenase (EC 1.4.1.9)
2-Isopropylmalate <=> H2O + 2-Isopropylmaleate (rxn02789; conditional)
  requires: 3-isopropylmalate dehydratase small subunit (EC 4.2.1.33) OR 3-isopropylmalate dehydratase large subunit (EC 4.2.1.33) OR (3-isopropylmalate dehydratase small subunit (EC 4.2.1.33) AND 3-isopropylmalate dehydratase large subunit (EC 4.2.1.33)) OR 3-isopropylmalate dehydratase (EC 4.2.1.33)
3-Isopropylmalate <=> H2O + 2-Isopropylmaleate (rxn02811; conditional)
  requires: 3-isopropylmalate dehydratase small subunit (EC 4.2.1.33) OR 3-isopropylmalate dehydratase large subunit (EC 4.2.1.33) OR (3-isopropylmalate dehydratase small subunit (EC 4.2.1.33) AND 3-isopropylmalate dehydratase large subunit (EC 4.2.1.33)) OR 3-isopropylmalate dehydratase (EC 4.2.1.33)
NAD + 3-Isopropylmalate <=> NADH + H+ + 2-isopropyl-3-oxosuccinate (rxn03062; conditional)
  requires: 3-isopropylmalate dehydrogenase (EC 1.1.1.85)
H+ + 2-isopropyl-3-oxosuccinate => CO2 + 4MOP (rxn01208; conditional)
NADP + 2,3-Dihydroxy-isovalerate <=> NADPH + H+ + 2-Oxo-3-hydroxyisovalerate (rxn03068; conditional)
  requires: Ketol-acid reductoisomerase (EC 1.1.1.86) OR ketol-acid reductoisomerase (EC 1.1.1.86)
NADPH + H+ + 2-Oxo-3-hydroxyisovalerate <=> NADP + (R)-2,3-Dihydroxy-3-methylbutanoate (rxn35530; gapfilling)
(R)-2,3-Dihydroxy-3-methylbutanoate => H2O + 3-Methyl-2-oxobutanoate (rxn15467; gapfilling)
NADP + 2,3-Dihydroxy-3-methylvalerate <=> NADPH + H+ + (R)-3-Hydroxy-3-methyl-2-oxopentanoate (rxn03435; conditional)
  requires: Ketol-acid reductoisomerase (EC 1.1.1.86) OR ketol-acid reductoisomerase (EC 1.1.1.86)
2-Aceto-2-hydroxybutanoate <=> (R)-3-Hydroxy-3-methyl-2-oxopentanoate (rxn03436; conditional)
  requires: Ketol-acid reductoisomerase (EC 1.1.1.86) OR ketol-acid reductoisomerase (EC 1.1.1.86)
2,3-Dihydroxy-3-methylvalerate => H2O + 3MOP (rxn03437; conditional)
  requires: Dihydroxy-acid dehydratase (EC 4.2.1.9)
Pyruvate + H+ + 2-Oxobutyrate <=> CO2 + 2-Aceto-2-hydroxybutanoate (rxn08043; conditional)
  requires: acetolactate synthase (EC 2.2.1.6)
2 Pyruvate + H+ => CO2 + (S)-2-Acetolactate (rxn15021; gapfilling)
(S)-2-Acetolactate <=> 2-Oxo-3-hydroxyisovalerate (rxn15511; gapfilling)